ygfB-pepP-ubiHI
Escherichia coli K-12 MG1655, RegulonDB 14.5

Location: 3051115-3055444, reverse strand
Promoter sequences: the transcription start is the capital letter

Genes in order:
1. ygfB (b2909): PF03695 family protein YgfB
2. pepP (b2908): Xaa-Pro aminopeptidase
3. ubiH (b2907): 2-octaprenyl-6-methoxyphenol 4-hydroxylase
4. ubiI (b2906): 2-octaprenylphenol 6-hydroxylase

Transcription units:
- ygfB, pepP, ubiH, ubiI, from promoter ygfBp (sigma70), start -29 from ygfB, sequence tgatgagaagagacaagcccttttctggtccaccagggcccaaagtggtagcatatcatgAatattcctccctttgacgac; ends at a mapped terminator. Weak evidence, PMID 1339425, 34475859.
